Ganglioside GM1(NeuGc)(d18:1(4E))

SwissLipids class SLM:000758481.
Synonyms: beta-D-galactosyl-(1->3)-N-acetyl-beta-D-galactosaminyl-(1->4)-[alpha-N-glycoloylneuraminosyl-(2->3)]-beta-D-galactosyl-(1->4)-beta-D-glucosyl-(1<->1')-ceramide(d18:1(4E))(1-)
Parent class: beta-D-galactosyl-(1->3)-N-acetyl-beta-D-galactosaminyl-(1->4)-[alpha-N-glycoloylneuraminosyl-(2->3)]-beta-D-galactosyl-(1->4)-beta-D-glucosyl-(11')-ceramide(1-)
Formula: C56H95N3O32R
SMILES: C([C@@H]([C@@H](/C=C/CCCCCCCCCCCCC)O)NC(*)=O)O[C@H]1[C@@H]([C@H]([C@@H]([C@H](O1)CO)O[C@H]2[C@@H]([C@H]([C@H]([C@H](O2)CO)O[C@H]3[C@@H]([C@H]([C@H]([C@H](O3)CO)O)O[C@H]4[C@@H]([C@H]([C@H]([C@H](O4)CO)O)O)O)NC(C)=O)O[C@@]5(C[C@@H]([C@H]([C@@](O5)([C@@H]([C@@H](CO)O)O)[H])NC(CO)=O)O)C([O-])=O)O)O)O
ChEBI: CHEBI:142098
Lipid structures in the class: 85